Reaction: adenosine 3',5'-bisphosphate (MNXM1103458) + 2-hydroxy-5-nitrophenyl hydrogen sulfate (MNXM164135) = 3'-phosphoadenylyl sulfate (MNXM1104555) + 4-nitrocatechol (MNXM1982) + H(+) (MNXM1)
Mass and charge balanced.
Compounds:
- adenosine 3',5'-bisphosphate (MNXM1103458; chebi:58343), C10H11N5O10P2, charge -4, SMILES NC1=NC=NC2=C1N=CN2[C@@H]1O[C@H](COP(=O)([O-])[O-])[C@@H](OP(=O)([O-])[O-])[C@H]1O
- 2-hydroxy-5-nitrophenyl hydrogen sulfate (MNXM164135; chebi:41733), C6H5NO7S, charge 0, SMILES O=[N+]([O-])C1=CC=C(O)C(OS(=O)(=O)O)=C1
- 3'-phosphoadenylyl sulfate (MNXM1104555; chebi:58339), C10H11N5O13P2S, charge -4, SMILES NC1=NC=NC2=C1N=CN2[C@@H]1O[C@H](COP(=O)([O-])OS(=O)(=O)[O-])[C@@H](OP(=O)([O-])[O-])[C@H]1O
- 4-nitrocatechol (MNXM1982; chebi:57730), C6H4NO4, charge -1, SMILES O=[N+]([O-])C1=CC=C([O-])C(O)=C1
- H(+) (MNXM1; mnx:PROTON), H, charge 1, SMILES [H+]

The same reaction in each source database:
- SABIO-RK: 3'-Phosphoadenylyl sulfate + 4-Nitrocatechol = Adenosine 3',5'-bisphosphate + 4-Nitrocatechol sulfate

Names: aryl sulfotransferase; amine sulfotransferase
EC numbers: 2.8.2.1 (aryl sulfotransferase); 2.8.2.3 (amine sulfotransferase)
Source identifiers: SABIO-RK 8147
MetaNetX MNXR133722
